Pathway figure: Liver disease in erythropoietic protoporphyria: insights and implications for management
Paper: Liver disease in erythropoietic protoporphyria: insights and implications for management. A V Anstey, et al. Gut. 2007 Jul;56(7):1009-1018. PMC1994365, F1

Caption: The haem biosynthetic pathway showing the enzyme deficiency associated with porphyria cutanea tarda (PCT) and erythropoietic protoporphyria (EPP). The final step in this pathway involves the incorporation of iron into the middle of the ring structure of protoporphyrin IX to form haem.
